Operon: qdoI to yxaH operon
Species: Bacillus subtilis 168
Database: SubtiWiki

Genes in order:
1. qdoI (BSU_39980): Fe-containing quercetin 2,3-dioxygenase
2. yxaH (BSU_39970): unknown

Repressed by: lmrA, qdoR
